Pathway: oxidative phosphorylation
Organism: Staphylococcus aureus (strain Mu50 / ATCC 700699)

Class: Energy metabolism

Member: Probable quinol oxidase subunit 1, gene qoxB (SAV1060), UniProt Q99V37, EC 1.10.3.-
  2 a quinol + O2 = 2 a quinone + 2 H2O [RHEA:55376]
  Cofactors: Cu cation, ferriheme a
  Location: Cell membrane; Multi-pass membrane protein
